Pathway figure: Metabolic pathway and relative levels of metabolites in five types of tomato
Paper: Comparing Metabolites and Functional Properties of Various Tomatoes Using Mass Spectrometry-Based Metabolomics Approach. Ha In Mun, et al. Front Nutr. 2021;8:659646. PMC8060453, F4

Caption: Schematic diagram of the metabolic pathway and relative levels of metabolites in five types of tomato. The relative levels are shown as fold-changes normalized using the average of all values. The metabolic pathway was modified based on the KEGG database (http://www.genome.jp/kegg/). C, chal tomato; T, tomato; K, kumato; CH, cherry tomato; JT, jujube-shaped cherry tomato.
